Reaction: NAD+ + 2 Reduced glutathione <-> NADH + H+ + Oxidized glutathione (SABIO-RK)

Allochromatium vinosum: glutathione-disulfide reductase (EC 1.8.1.7), Alvin_1323 (D3RSV1). Source: Purification and properties of the glutathione reductase of Chromatium vinosum (PMID 237878).
  Oxidized glutathione + NADH + H+ => NAD+ + Reduced glutathione; cofactor FAD; pH 7; concentration(FAD) 0 to 1.4e-05 M, concentration(NADH) 0.000175 M, Km(FAD) 5.2e-07 M, concentration(Oxidized glutathione) 0.0125 M
  NADH + H+ + Oxidized glutathione => Reduced glutathione + NAD+; cofactor FAD; rate law Michaelis-Menten; pH 7; concentration(Oxidized glutathione) 0 to 0.02 M, concentration(NADH) 0.000175 M, concentration(FAD) 2.5e-05 M, Km(Oxidized glutathione) 0.007 M
  NADH + Oxidized glutathione + H+ => NAD+ + Reduced glutathione; cofactor FAD; rate law Michaelis-Menten; pH 7; concentration(FAD) 2.5e-05 M, concentration(Oxidized glutathione) 0.05 M, concentration(NADH) 0 to 0.02 M, Km(NADH) 5e-05 M
  NADH + H+ + Oxidized glutathione => Reduced glutathione + NAD+; inhibited by ADP; cofactor FAD
  H+ + NADH + Oxidized glutathione => Reduced glutathione + NAD+; inhibited by ATP; cofactor FAD
  H+ + Oxidized glutathione + NADH => Reduced glutathione + NAD+; inhibited by AMP; cofactor FAD
  Oxidized glutathione + H+ + NADH => NAD+ + Reduced glutathione; cofactor FAD; rate law Michaelis-Menten; pH 7; Km(NADH) 5e-05 M, concentration(NADH) 0 to 0.02 M, concentration(FAD) 2.5e-05 M, concentration(Oxidized glutathione) 0.05 M
  H+ + Oxidized glutathione + NADH => Reduced glutathione + NAD+; cofactor FAD; rate law Michaelis-Menten; pH 7; concentration(Oxidized glutathione) 0 to 0.02 M, Km(Oxidized glutathione) 0.007 M, concentration(FAD) 2.5e-05 M, concentration(NADH) 0.000175 M
Chromatium gracile: glutathione amide reductase (EC 1.8.1.16), garB (D0VWY5). Source: Characterization of glutathione amide reductase from Chromatium gracile. Identification of a novel thiol peroxidase (Prx/Grx) fueled by glutathione amide redox cycling (PMID 11399772).
  Oxidized glutathione + NADH + H+ => Reduced glutathione + NAD+; cofactor FAD; rate law Michaelis-Menten; recombinant; pH 7.1, 25 °C; kcat 146 ± 1.083 s^-1, kcat/Km(Oxidized glutathione) 2.1e+04 M^-1 s^-1, Km(Oxidized glutathione) 0.0069 ± 0.0002 M, concentration(NADH) 0.0001 M